Galactokinase deficiency
KEGG disease H02009
Also called: Galactosemia II
Category: Inherited metabolic disorder

Galactokinase deficiency is an autosomal recessive disorder, caused by mutations in the GALK1 gene. The main symptom of this disease is early onset cataracts. Galactose accumulation in the lens of the eye is converted in galactitol and causes ultimately cataracts. The condition can be treated by removal of galactose and lactose from the diet.

Genes
  GALK1 (galactokinase 1)

Pathways
  Galactose metabolism (hsa00052)

Networks
  Galactose degradation (nt06023)

Parent group
  Galactosemia

Classification
  Human diseases in ICD-11 classification > 05 Endocrine, nutritional or metabolic diseases > Metabolic disorders > Inborn errors of metabolism > 5C51  Inborn errors of carbohydrate metabolism
  Pathway-based classification of diseases > Carbohydrate metabolism > nt06023  Galactose degradation

Cross-references
  ICD-11: 5C51.41
  MeSH: D005693
  OMIM: 230200

References
  Asada M et al. Molecular characterization of galactokinase deficiency in Japanese patients. J Hum Genet 44:377-82 (1999) doi:10.1007/s100380050182
  Sangiuolo F et al. Biochemical characterization of two GALK1 mutations in patients with galactokinase deficiency. Hum Mutat 23:396 (2004) doi:10.1002/humu.9223
  Kolosha V et al. Novel mutations in 13 probands with galactokinase deficiency.
